OptFlux repository model iLB1027: Glyoxylate cycle; TCA cycle; Dicarboxylate metabolism
Organism: an organism that the file does not name
3 reactions and 3 genes.
The model file names no subsystems; reactions are grouped by the subsystem or pathway that their identifiers have in BiGG, VMH, KEGG or MetaCyc, so a group may be only a fragment of its pathway.

1. isocitrate lyase (ICL_x), EC 4.1.3.1
   Isocitrate => Glyoxylate + Succinate  (peroxisome)
   Genes: G_310662

2. Glycolate oxidase, mitochondrial (GOX_m)
   Glycolate + Oxygen => Glyoxylate + Hydrogen peroxide  (mitochondrion)
   Genes: G_301620

3. Glycerate dehydrogenase (GLYCLTD_m)
   Glyoxylate + NADH + H+ => Glycolate + NAD+  (mitochondrion)
   Genes: G_309925